Zanthoxylum nitidum extract attenuates BMP-2-induced inflammation and hyperpermeability
Zanthoxylum nitidum extract attenuates BMP-2-induced inflammation and hyperpermeability. Tao Hu, et al. Biosci Rep. 2020 Oct 30;40(10):BSR20201098. PMC7584816, F8

BMP-2 induces inflammatory factors production that activates NF-κB pathway signaling and reduces expression of VE-cad and Occludin. ZN inhibits the BMP-2-induced inflammatory factors production, NF-κB pathway signaling activation, and reduction of VE-cad/Occludin expression.

Possible Homo sapiens genes, matched automatically to the figure's text: IL1A, IL1B, TNF, BMP2, NFKB1, RELA, SYT1, GORASP1, WNK1
